Vesicular acetylcholine transporter defect underlies devastating congenital myasthenia syndrome
Vesicular acetylcholine transporter defect underlies devastating congenital myasthenia syndrome. Adi Aran, et al. Neurology. 2017 Mar 14;88(11):1021-1028. PMC5384838, F1

Schematic diagram of the neuromuscular junction illustrates presynaptic, synaptic, and postsynaptic proteins associated with CMS. Acetylcholine (ACh) is synthesized in the cytoplasm of neurons by the enzyme choline acetyltransferase (ChAT) and is then actively packed into cholinergic synaptic vesicles by the vesicular acetylcholine transporter (VAChT). During signal transmission, nerve impulses trigger exocytosis of synaptic vesicles, releasing ACh, which binds to the nicotinic acetylcholine receptor AChR, a ligand-gated sodium channel. If the resulting depolarization reaches a critical threshold, the voltage-gated sodium channel SCN4A opens, and rapid depolarization and contraction of the muscle fiber will occur. Presynaptic CMS can be caused by deficiency of ChAT or VAChT. Under normal conditions, acetylcholinesterase (AChE) terminates synaptic transmission by hydrolyzing acetylcholine. AChE is anchored to the postsynaptic basal lamina by a collagen-like subunit tail encoded by COLQ. Synaptic CMS is caused by mutations in COLQ, which lead to deficiency of endplate AChE and thus to prolonged cholinergic neurotransmission and desensitization of the AChR and excitotoxic endplate myopathy. β2-laminin is a basal lamina component. Rare deficiency of β2-laminin leads to reduced alignment between the motor endplate and the nerve terminal. Clustering of the AChRs is crucial for effective neurotransmission. Postsynaptic CMS is caused by mutations in the ε subunit (and occasionally other subunits) of AChR that lead to deficiency of the receptor, kinetic abnormalities, and rarely low conductance. Other components of the system are agrin, a neural peptide that activates a muscle-specific kinase (MuSK) via the agrin receptor LRP4 (low-density lipoprotein receptor–related protein 4). MuSK is coactivated by downstream of kinase-7 (DOK7). Activated MuSK promotes AChR clustering through rapsyn. Plectin is a cytoskeletal linking protein. Mutations affecting any of these neuromuscular junction proteins can lead to CMS. CMS can also result from mutations in several N-glycosylation pathway proteins (GFPT1, DPAGT1, ALG2, and ALG14), primarily due to their effect on signaling by AChR.

Possible Homo sapiens genes, matched automatically to the figure's text: CHAT, ACHE, LRP4, MUSK, COLQ, DOK7, SCN4A, GFPT1, DPAGT1, ALG2, ALG14
